VANGL2 (vang-like 2 (van gogh, Drosophila))
Signalling relations curated in SPIKE. Organism: Homo sapiens.

- Member of: VANGL (family)
- Interacts with: DVL3 (IP) [PMID 15456783]; DVL1 (IP) [PMID 15456783]; DVL2 (IP) [PMID 15456783]